A KEGG ortholog group

[Functional classification]
KEGG Orthology (KO) > Brite Hierarchies > Protein families: signaling and cellular processes > Transporters
Transporters > Other transporters > Pores ion channels

This ortholog is proton-activated chloride channel.
KEGG ortholog K25860
Symbol: PACC1

[Genes in model organisms]
Homo sapiens (human): PACC1
Mus musculus (house mouse): Pacc1
Rattus norvegicus (rat): Pacc1
Danio rerio (zebrafish): pacc1

[Cross-references]
TC: 1.A.114.1

[References]
Yang J et al. PAC, an evolutionarily conserved membrane protein, is a proton-activated chloride channel. Science 364:395-399 (2019) PMID:31023925
